Relations of Homo sapiens ZDHHC15 in Comparative Toxicogenomics Database, through Pathway Commons

ZDHHC15 is affected by aflatoxin B1 [PMID 27153756, 30157460]; amiodarone [PMID 19774075]; aristolochic acid A [PMID 33212167]; arsenite(3-) [PMID 23974009]; benzo[a]pyrene [PMID 27901495]; fenfluramine [PMID 22140631]; perfluorohexanesulfonic acid [PMID 25812627]; perfluorononanoic acid [PMID 25812627]; perfluorooctanoic acid [PMID 25812627]; valproic acid [PMID 23179753, 24935251, 25979313]; vorinostat [PMID 27188386].